STE11 family
Organism: Homo sapiens
Source: scConnect, family

Members (7):
- MAP3K1, MAP3K15, MAP3K2, MAP3K3, MAP3K4, MAP3K5, MAP3K6